Reaction: sinapoyl aldehyde:NADP oxidoreductase
KEGG reaction R07442

Equation:
Sinapoyl aldehyde + NADP+ + H2O <=> Sinapate + NADPH + H+

Compounds:
  H2O (C00001, H2O)
  NADPH (C00005, C21H30N7O17P3)
  NADP+ (C00006, C21H29N7O17P3)
  H+ (C00080, H)
  Sinapate (C00482, C11H12O5)
  Sinapoyl aldehyde (C05610, C11H12O4)

Substrate-product pairs:
  NADPH / NADP+ (RC00001)
  Sinapate / Sinapoyl aldehyde (RC00218)

Pathways:
  Phenylpropanoid biosynthesis (map00940)
  Biosynthesis of secondary metabolites (map01110)

Enzymes:
  coniferyl-aldehyde dehydrogenase (EC 1.2.1.68)

Orthologs:
  coniferyl-aldehyde dehydrogenase (REF1, K12355): Arabidopsis ALDH2C4

Comment:
  see R07441 (NADH)
